A lipid-related gene of Arabidopsis thaliana (LIPID MAPS Proteome Database).

EC Number: 3.6.5.5
Summary: involved in trafficking from the trans-Golgi Network to the central vacuole.
Catalytic Activity: GTP + H(2)O = GDP + phosphate.
Function: Microtubule-associated force-producing protein involved in clathrin-mediated vesicle trafficking from the trans-Golgi network to the central vacuole. Able to bind and hydrolyze GTP. Binds specifically to phosphatidylinositol 3-phosphate (PtdIns3P). {ECO:0000269 PubMed:11449048, ECO:0000269 PubMed:12105222, ECO:0000269 PubMed:12207647}.
Similarity: Belongs to the TRAFAC class dynamin-like GTPase superfamily. Dynamin/Fzo/YdjA family. {ECO:0000305}.
Similarity: Contains 1 GED domain. {ECO:0000255 PROSITE- ProRule:PRU00720}.
Similarity: Contains 1 PH domain. {ECO:0000255 PROSITE- ProRule:PRU00145}.
Similarity: Contains 1 dynamin-type G (guanine nucleotide-binding) domain. {ECO:0000305}.
Subcellular Location: Cytoplasm, cytosol. Golgi apparatus membrane; Peripheral membrane protein. Cytoplasm, cytoskeleton, phragmoplast. Note=Localized in the forming cell plate during cytokinesis.
Subunit: Binds PtdIns3P. Interacts with SH3P3 protein. May homooligomerize or heterooligomerize. {ECO:0000269 PubMed:12207647, ECO:0000269 PubMed:14750520}.
KEGG pathways: Endocytosis
GO function: GTP binding (IEA); GTPase activity (ISS); lipid binding (IEA)
GO process: GTP catabolic process (ISS); Golgi to vacuole transport (IMP)
GO component: Golgi apparatus (IDA); membrane (IDA); microtubule (IEA); plasma membrane (IDA); plasmodesma (IDA); vacuolar membrane (IDA)
Domains: Dynamin GTPase effector; Dynamin central domain; Dynamin superfamily; Dynamin, GTPase domain; Dynamin, GTPase region, conserved site; GTPase effector domain, GED; P-loop containing nucleoside triphosphate hydrolase; Pleckstrin homology domain; Pleckstrin homology-like domain

Name of this entry: ADL6, dynamin-like protein 6 (Arabidopsis thaliana).